Complex: PIK3R1-THRA complex
Species: Homo sapiens
Database: CORUM
Description: Treatment of endothelial cells with triiodothyronine (T3) increased the association of thyroid hormone receptor alpha with the p85 subunit of PI3-kinase (PIK3R1), leading to the phosphorylation and activation of Akt and endothelial nitric oxide synthase (eNOS).
Functions: nucleus; cellular response to thyroid hormone stimulus
Drugs: Using coimmunoprecipitation experiments in endothelial cells, it was shown that liothyronine (T3) enhances formation of the PIK3R1-THRA complex (PMID: 16966610).
Cell line: endothelial cells
Purification: coimmunoprecipitation; gst pull down
Reference: PMID 16966610

Subunits (2):
- PIK3R1 (phosphoinositide-3-kinase regulatory subunit 1): Phosphatidylinositol 3-kinase regulatory subunit alpha
- THRA (thyroid hormone receptor alpha): Thyroid hormone receptor alpha
